Organism: Halalkalibacterium halodurans (strain ATCC BAA-125 / DSM 18197 / FERM 7344 / JCM 9153 / C-125) (Bacillus halodurans)

Member: Glycogen synthase, gene glgA (BH1085), UniProt Q9KDX6, EC 2.4.1.21
  [(1->4)-alpha-D-glucosyl](n) + ADP-alpha-D-glucose = [(1->4)-alpha-D-glucosyl](n+1) + ADP + H(+) [RHEA:18189]
  Evidence for the pathway: by sequence model
Member: Glucose-1-phosphate adenylyltransferase, gene glgC (BH1087), UniProt Q9KDX4, EC 2.7.7.27
  alpha-D-glucose 1-phosphate + ATP + H(+) = ADP-alpha-D-glucose + diphosphate [RHEA:12120]
  Function: Involved in the biosynthesis of ADP-glucose, a building block required for the elongation reactions to produce glycogen. Catalyzes the reaction between ATP and alpha-D-glucose 1-phosphate (G1P) to produce pyrophosphate and ADP-Glc.
  Evidence for the pathway: by sequence model

Pathway: glycogen biosynthesis (glycan biosynthesis) in Halalkalibacterium halodurans (strain ATCC BAA-125 / DSM 18197 / FERM 7344 / JCM 9153 / C-125) (Bacillus halodurans).
